One subsystem of Haecon_GEMv05, a genome-scale metabolic model of Haemonchus contortus: 12 reactions.

1. Binding of Betaglucans with Glycocholate
   glycocholate + Beta-Glucans -> Beta Glucan-Glycocholate Complex  (extracellular)
   Evidence: PMID 19119839, 19337540, 17251929

2. Binding of Betaglucans with Taurocholate
   taurocholate + Beta-Glucans -> Beta Glucan-Taurocholic Acid Complex  (extracellular)
   Evidence: PMID 19119839, 19337540, 17251929

3. Binding of Betaglucans with Taurodeoxycholate
   Beta-Glucans + taurodeoxycholate -> Beta Glucan-Taurodeoxycholic Acid Complex  (extracellular)
   Evidence: PMID 19119839, 19337540, 17251929

4. Binding of Guar Gums with Deoxyxholic Acid
   3alpha,12alpha-dihydroxy-5beta-cholanate + Gums -> Guar Gum-Deoxyxholic Acid Complex  (extracellular)
   Evidence: PMID 21611850, 7825524

5. Binding of Guar Gums with Glycocholate
   glycocholate + Gums -> Guar Gum-Glycocholate Complex  (extracellular)
   Evidence: PMID 21611850, 7825524

6. Binding of Guar Gums with Taurocholate
   taurocholate + Gums -> Guar Gum-Taurocholic Acid Complex  (extracellular)
   Evidence: PMID 21611850, 7825524

7. Binding of Pectins with Deoxycholic Acid
   H+ + 3alpha,12alpha-dihydroxy-5beta-cholanate + Pectin -> Pectin-Deoxycholic Acid Complex  (extracellular)
   Evidence: PMID 16925468, 12537466, 9808647

8. Binding of Pectins with Glycocholate
   glycocholate + H+ + Pectin -> Pectin-Glycocholate Complex  (extracellular)
   Evidence: PMID 16925468, 12537466, 9808647

9. Binding of Pectins with Taurocholate
   H+ + taurocholate + Pectin -> Pectin-Taurocholic Acid Complex  (extracellular)
   Evidence: PMID 16925468, 12537466, 9808647

10. Binding of Psyllium with Glycocholate
   glycocholate + Psyllium -> Psillium-Glycocholic Acid Complex  (extracellular)

11. Binding of Psyllium with Taurocholate
   taurocholate + Psyllium -> Psyllium-Taurocholic Acid Complex  (extracellular)

12. Binding of Psyllium with Taurodeoxycholate
   taurodeoxycholate + Psyllium -> Psyllium-Taurodeoxycholic Acid Complex  (extracellular)

Subsystem: Dietary fiber binding